Organism: Homo sapiens
Source: CollecTRI2 (part 2 of 2)
Regulator class: transcription cofactor
Content: signed links from curated resources and from text mining of abstracts (ExTRI2); counts in brackets are statements of an increase or a decrease

Activated targets, continued:
- GFRA1: ExTRI2; PMID 32848060
- KEAP1: ExTRI2; PMID 32273943
- ABRA: ExTRI2; PMID 21486805
- CYP11A1: ExTRI2 (5 up, 1 down); PMID 21108604, 19389810, 31158446, 18511507
- FABP4: ExTRI2 (3 up, 0 down); PMID 34066911, 15684380
- SF3B2: ExTRI2; PMID 33712605
- IDE: GOA; PMID 23525105
- NOS3: ExTRI2 (9 up, 3 down); PMID 27910955, 36334380, 28587104, 21435455, 27235860, 27614550, 26182379
- VNN1: ExTRI2 (2 up, 0 down); PMID 24550194, 32139393
- SREBF1: ExTRI2 (5 up, 0 down); PMID 16282353, 15084148, 23090186, 29130104
- CYP17A1: ExTRI2 (2 up, 0 down); PMID 19389810
- CPT1A: ExTRI2 (17 up, 3 down); PMID 15469941, 23209300, 16271724, 19948729, 27287961, 18467525, 19915805, 20638986 and 9 more
- APOB: ExTRI2 (2 up, 1 down); PMID 22899824, 18510493, 20551328
- TAC1: ExTRI2 (3 up, 0 down); PMID 36989655
- ULK1: ExTRI2 (3 up, 0 down); PMID 33771213, 35871432, 37249064
- NR3C1: ExTRI2 (2 up, 0 down); PMID 28259539, 37905062
- CHCHD10: ExTRI2; PMID 35709007
- BCL2 (BCL2 apoptosis regulator): ExTRI2 (4 up, 4 down); PMID 17372612, 34360007, 27064025, 30993568, 27601924, 17785072, 20085804, 37632551
- SIRT3: ExTRI2 (35 up, 4 down); PMID 33231084, 20661474, 35019690, 23166782, 21454513, 25433241, 28400503, 28965081 and 26 more
- BCAT2: ExTRI2 (2 up, 0 down); PMID 24638054
- TUFM: ExTRI2; PMID 27061106
- SLC12A3: ExTRI2; PMID 29787809
- ABCD3: ExTRI2; PMID 28073778
- CYP1A1: ExTRI2; PMID 16882880
- MIR122: ExTRI2; PMID 21241755
- COL2A1: ExTRI2 (2 up, 0 down); PMID 15699338, 37935325
- ARID4B: ExTRI2; PMID 34131782
- IRS2 (insulin receptor substrate 2): ExTRI2 (2 up, 0 down); PMID 30770439

Repressed targets (116):
- NPHS2 (NPHS2 stomatin family member, podocin): ExTRI2; PMID 24808537
- IRF1 (interferon regulatory factor 1): ExTRI2 (0 up, 4 down); PMID 25880742, 33965939
- MLKL (mixed lineage kinase domain like pseudokinase): ExTRI2; PMID 37077409
- NLRP3 (NLR family pyrin domain containing 3): ExTRI2 (1 up, 5 down); PMID 37012879, 33971494, 35809215, 35057549, 29590618, 33771213
- NOX4 (NADPH oxidase 4): ExTRI2; PMID 37077409
- FIS1 (fission, mitochondrial 1): ExTRI2 (0 up, 2 down); PMID 30395971, 28577890, 24366168
- HSF1 (heat shock transcription factor 1): ExTRI2 (1 up, 1 down); PMID 30216506, 26438876, 33515431
- ACSL1 (acyl-CoA synthetase long chain family member 1): ExTRI2; PMID 35178989, 21921294
- TGFB1 (transforming growth factor beta 1): ExTRI2 (1 up, 1 down); PMID 37626911, 35740043
- MTTP (microsomal triglyceride transfer protein): ExTRI2; PMID 22899824
- PITX3 (paired like homeodomain 3): ExTRI2 (0 up, 2 down); PMID 23145024
- DHFR (dihydrofolate reductase): ExTRI2; PMID 26182379
- DUSP1 (dual specificity phosphatase 1): ExTRI2 (1 up, 1 down); PMID 21562305, 22415879
- CCL2 (C-C motif chemokine ligand 2): ExTRI2 (1 up, 2 down); PMID 17184171, 30216506, 25492529
- FOXO3 (forkhead box O3): ExTRI2, SIGNOR (0 up, 5 down); PMID 20404331, 26746585, 19273754
- GCGR (glucagon receptor): ExTRI2; PMID 17374560
- BACE1 (beta-secretase 1): ExTRI2 (1 up, 8 down); PMID 23663737, 34071270, 21358044, 21371311, 35491023, 32467879, 27791018, 32599846 and 2 more
- CRP (C-reactive protein): ExTRI2 (0 up, 2 down); PMID 22117073, 34356477
- TH (tyrosine hydroxylase): ExTRI2; PMID 23145024
- HSPA5 (heat shock protein family A (Hsp70) member 5): ExTRI2; PMID 26125607
- PCSK9 (proprotein convertase subtilisin/kexin type 9): ExTRI2; PMID 37142180
- TFRC (transferrin receptor): ExTRI2; PMID 31441382
- PINK1 (PTEN induced kinase 1): ExTRI2 (1 up, 3 down); PMID 32933582, 30242625, 26746585, 25375380, 37632551
- PDX1 (pancreatic and duodenal homeobox 1): ExTRI2 (0 up, 5 down); PMID 23274887, 24448589, 25753246
- BAX (BCL2 associated X, apoptosis regulator): ExTRI2 (2 up, 4 down); PMID 17372612, 17785072, 27601924, 30993568, 20085804, 32759964
- MYC (MYC proto-oncogene, bHLH transcription factor): ExTRI2; PMID 31064849
- GCG (glucagon): ExTRI2; PMID 33149643
- MYH7 (myosin heavy chain 7): ExTRI2; PMID 25548157
- FGF19 (fibroblast growth factor 19): ExTRI2; PMID 37266540
- VDAC1 (voltage dependent anion channel 1): ExTRI2; PMID 26191154, 33437480
- NEUROD1 (neuronal differentiation 1): ExTRI2; PMID 26105159
- PDK1 (pyruvate dehydrogenase kinase 1): ExTRI2; PMID 32298475
- EHHADH (enoyl-CoA hydratase and 3-hydroxyacyl CoA dehydrogenase): ExTRI2; PMID 37313808
- MPO (myeloperoxidase): ExTRI2; PMID 30221360
- SMAD3 (SMAD family member 3): ExTRI2; PMID 27869526
- DNM1L (dynamin 1L): ExTRI2 (0 up, 4 down); PMID 29575122, 32395703, 36875162
- APP (amyloid beta precursor protein): ExTRI2 (0 up, 6 down); PMID 21358044, 23312803, 34071270, 33373677
- HIF1A (hypoxia inducible factor 1 subunit alpha): ExTRI2 (1 up, 1 down); PMID 32449691, 35569770, 37116255, 22266669
- ACSS2 (acyl-CoA synthetase short chain family member 2): ExTRI2; PMID 21921294
- ODC1 (ornithine decarboxylase 1): ExTRI2; PMID 31064849
- NFKB1 (nuclear factor kappa B subunit 1): SIGNOR (0 up, 3 down); PMID 20404331
- FAP (fibroblast activation protein alpha): ExTRI2 (0 up, 2 down); PMID 38099335
- PC (pyruvate carboxylase): ExTRI2; PMID 21832205
- IL6 (interleukin 6): ExTRI2 (3 up, 11 down); PMID 30221360, 28540526, 29602237, 34482051, 30216506, 37679346, 31119261, 25492529
- CYP2R1 (cytochrome P450 family 2 subfamily R member 1): ExTRI2 (0 up, 2 down); PMID 30833469
- GCH1 (GTP cyclohydrolase 1): ExTRI2; PMID 26182379
- FBXO32 (F-box protein 32): ExTRI2 (1 up, 8 down); PMID 27869526, 19859910, 17053067, 24327607, 26636649, 17992259, 25375380, 28784851 and 1 more
- TNFRSF12A (TNF receptor superfamily member 12A): ExTRI2 (0 up, 2 down); PMID 24327607
- WNT5A (Wnt family member 5A): ExTRI2; PMID 31929186
- HES1 (hes family bHLH transcription factor 1): ExTRI2; PMID 35225153
- MMP9 (matrix metallopeptidase 9): ExTRI2; PMID 34943075
- HAMP (hepcidin antimicrobial peptide): ExTRI2 (2 up, 5 down); PMID 23438894, 24361124
- LDHA (lactate dehydrogenase A): ExTRI2 (0 up, 2 down); PMID 23650363, 37661238
- CALM1 (calmodulin 1): ExTRI2; PMID 22272266
- RIPK3 (receptor interacting serine/threonine kinase 3): ExTRI2; PMID 37077409
- MUL1 (mitochondrial E3 ubiquitin protein ligase 1): ExTRI2; PMID 26746585
- CASP3 (caspase 3): ExTRI2 (0 up, 3 down); PMID 30993568, 29861832, 32745765
- CYBB (cytochrome b-245 beta chain): ExTRI2; PMID 37077409
- IGFBP1 (insulin like growth factor binding protein 1): ExTRI2 (1 up, 1 down); PMID 35358514, 37243981
- CYP2E1 (cytochrome P450 family 2 subfamily E member 1): ExTRI2; PMID 35143910
- LAMP2 (lysosome associated membrane protein 2): ExTRI2 (1 up, 1 down); PMID 32109352, 31441382
- CRMP1 (collapsin response mediator protein 1): ExTRI2 (1 up, 3 down); PMID 30395971, 32933582, 34738708, 25853493, 28577890, 37632551, 24366168
- NOX1 (NADPH oxidase 1): ExTRI2; PMID 26310573
- ABCG2 (ATP binding cassette subfamily G member 2 (JR blood group)): ExTRI2 (2 up, 1 down); PMID 27022940
- MUSK (muscle associated receptor tyrosine kinase): ExTRI2 (2 up, 1 down); PMID 29604268, 23831211
- BNIP3 (BCL2 interacting protein 3): ExTRI2 (0 up, 2 down); PMID 34360007
- NPPB (natriuretic peptide B): ExTRI2 (2 up, 2 down); PMID 28091624, 26118953, 31614775, 22459404
- AKT1 (AKT serine/threonine kinase 1): ExTRI2 (1 up, 1 down); PMID 30356878, 21435455
- FBXO2 (F-box protein 2): ExTRI2; PMID 20854419
- DDR1 (discoidin domain receptor tyrosine kinase 1): ExTRI2; PMID 31982456
- ICAM1 (intercellular adhesion molecule 1): ExTRI2; PMID 21042583
- RELA (RELA proto-oncogene, NF-kB subunit): ExTRI2; PMID 31856585
- MIR128-2 (microRNA 128-2): ExTRI2 (0 up, 3 down); PMID 30684287
- GK (glycerol kinase): ExTRI2 (2 up, 1 down); PMID 17646210, 15681609
- NFATC4 (nuclear factor of activated T cells 4): ExTRI2; PMID 26118953
- PARP2 (poly(ADP-ribose) polymerase 2): ExTRI2; PMID 24757201
- APOE (apolipoprotein E): ExTRI2; PMID 37142180
- VIM (vimentin): ExTRI2 (1 up, 1 down); PMID 35897813, 27531262, 31040369
- ACOX1 (acyl-CoA oxidase 1): ExTRI2 (1 up, 1 down); PMID 35847050, 34981667
- IRS1 (insulin receptor substrate 1): ExTRI2; PMID 30770439
- RNF123 (ring finger protein 123): ExTRI2; PMID 20404331
- MSTN (myostatin): ExTRI2, SIGNOR (0 up, 4 down); PMID 23217713, 30400212, 26438733, 36091368
- CTSD (cathepsin D): ExTRI2; PMID 31441382
- SNAI2 (snail family transcriptional repressor 2): ExTRI2; PMID 31614978
- FOXO4 (forkhead box O4): ExTRI2; PMID 32149459
- ERBB2 (erb-b2 receptor tyrosine kinase 2): ExTRI2; PMID 22266114
- TNFAIP3 (TNF alpha induced protein 3): ExTRI2; PMID 35013155
- INS (insulin): ExTRI2 (2 up, 5 down); PMID 17150186, 26105159, 24448589, 18823672, 19536736, 18270681
- NCOR1 (nuclear receptor corepressor 1): ExTRI2; PMID 34942163
- PRL (prolactin): ExTRI2 (1 up, 1 down); PMID 35358514, 37243981
- NPHS1 (NPHS1 adhesion molecule, nephrin): ExTRI2; PMID 24808537
- TRIM63 (tripartite motif containing 63): ExTRI2 (1 up, 3 down); PMID 24327607, 19859910, 17053067, 32940556, 28784851
- SLC1A2 (solute carrier family 1 member 2): ExTRI2; PMID 22102466
- RPS6KB1 (ribosomal protein S6 kinase B1): ExTRI2; PMID 30356878
- PTGS2 (prostaglandin-endoperoxide synthase 2): ExTRI2 (2 up, 4 down); PMID 25880742, 30216506, 32639509, 27639646, 29413962
- TRRAP (transformation/transcription domain associated protein): ExTRI2; PMID 17032743
- CCN3 (cellular communication network factor 3): ExTRI2 (0 up, 4 down); PMID 29787809, 28576832, 34499923, 35740043
- MMP13 (matrix metallopeptidase 13): ExTRI2; PMID 29413962
- HP (haptoglobin): ExTRI2; PMID 22117073
- SLC25A4 (solute carrier family 25 member 4): ExTRI2 (5 up, 1 down); PMID 20600099
- ATP2A1 (ATPase sarcoplasmic/endoplasmic reticulum Ca2+ transporting 1): ExTRI2; PMID 28438761
- LCLAT1 (lysocardiolipin acyltransferase 1): ExTRI2; PMID 23221956
- SRM (spermidine synthase): ExTRI2; PMID 31657115
- ACACB (acetyl-CoA carboxylase beta): ExTRI2; PMID 17030788
- CDKN1A (cyclin dependent kinase inhibitor 1A): ExTRI2, NTNU Curated (1 up, 2 down); PMID 18071305, 32149459, 19491292
- PLEKHO1 (pleckstrin homology domain containing O1): ExTRI2; PMID 37965240
- PDP1 (pyruvate dehydrogenase phosphatase catalytic subunit 1): ExTRI2; PMID 28400503
- TP53 (tumor protein p53): ExTRI2 (1 up, 2 down); PMID 22099301, 22099309, 26299964, 28786152, 23430617
- NOS2 (nitric oxide synthase 2): ExTRI2 (0 up, 5 down); PMID 30216506, 32961723
- CXCL8 (C-X-C motif chemokine ligand 8): ExTRI2 (5 up, 2 down); PMID 22272266, 31119261, 34943075, 29413962
- SQSTM1 (sequestosome 1): ExTRI2 (1 up, 1 down); PMID 34102283, 31441382
- STAR (steroidogenic acute regulatory protein): ExTRI2 (1 up, 1 down); PMID 31158446
- FOXM1 (forkhead box M1): ExTRI2; PMID 37236507
- AGTR1 (angiotensin II receptor type 1): ExTRI2; PMID 26476634
- AKR1A1 (aldo-keto reductase family 1 member A1): ExTRI2; PMID 38092142
- TNF (tumor necrosis factor): ExTRI2 (4 up, 3 down); PMID 22384185, 23916840, 29602237, 30216506

Targets with no sign in the literature, given a positive sign by the database's default rules (69):
- KDR (kinase insert domain receptor): ExTRI2; PMID 33008083
- VEGFB (vascular endothelial growth factor B): ExTRI2; PMID 26822083
- UQCRH (ubiquinol-cytochrome c reductase hinge protein): ExTRI2; PMID 24204994
- OXNAD1 (oxidoreductase NAD binding domain containing 1): ExTRI2; PMID 25192891
- PTPA (protein phosphatase 2 phosphatase activator): ExTRI2; PMID 27235860
- IDH3A (isocitrate dehydrogenase (NAD(+)) 3 catalytic subunit alpha): ExTRI2; PMID 18574256, 26825520
- MRM1 (mitochondrial rRNA methyltransferase 1): ExTRI2; PMID 25192891
- GABPA (GA binding protein transcription factor subunit alpha): ExTRI2; PMID 23748211
- MTFP1 (mitochondrial fission process 1): ExTRI2; PMID 25192891
- SOD3 (superoxide dismutase 3): ExTRI2; PMID 29020797
- CIDEC (cell death inducing DFFA like effector c): ExTRI2; PMID 31846369
- NCEH1 (neutral cholesterol ester hydrolase 1): ExTRI2; PMID 25339750
- SLC39A5 (solute carrier family 39 member 5): ExTRI2; PMID 30324491
- CA2 (carbonic anhydrase 2): ExTRI2; PMID 23028640
- QPRT (quinolinate phosphoribosyltransferase): ExTRI2; PMID 37783445
- SLC25A5 (solute carrier family 25 member 5): ExTRI2; PMID 24819348
- PHYH (phytanoyl-CoA 2-hydroxylase): ExTRI2; PMID 25339750
- COX6A1 (cytochrome c oxidase subunit 6A1): ExTRI2; PMID 23748211
- CYP21A2 (cytochrome P450 family 21 subfamily A member 2): ExTRI2; PMID 31786263
- NDRG2 (NDRG family member 2): ExTRI2; PMID 24008097
- AKR1B10 (aldo-keto reductase family 1 member B10): ExTRI2; PMID 25192891
- NEFH (neurofilament heavy chain): ExTRI2; PMID 26683626, 25339750
- ADAM10 (ADAM metallopeptidase domain 10): ExTRI2; PMID 26080426
- PAK1 (p21 (RAC1) activated kinase 1): ExTRI2; PMID 37759961
- YY1 (YY1 transcription factor): ExTRI2; PMID 18046414
- ACSL3 (acyl-CoA synthetase long chain family member 3): ExTRI2; PMID 26118123
- NDUFS8 (NADH:ubiquinone oxidoreductase core subunit S8): ExTRI2; PMID 29288336, 18574256
- PSMD10 (proteasome 26S subunit, non-ATPase 10): ExTRI2; PMID 36114745
- THRA (thyroid hormone receptor alpha): ExTRI2; PMID 17032743
- COL5A1 (collagen type V alpha 1 chain): ExTRI2; PMID 1427773
- PTGER4 (prostaglandin E receptor 4): ExTRI2; PMID 23998949
- PFKL (phosphofructokinase, liver type): ExTRI2; PMID 26774474
- PRDX3 (peroxiredoxin 3): ExTRI2; PMID 31381993
- AK1 (adenylate kinase 1): ExTRI2; PMID 25339750
- GABPB1 (GA binding protein transcription factor subunit beta 1): ExTRI2; PMID 23597778, 31634150
- RMND1 (required for meiotic nuclear division 1 homolog): ExTRI2; PMID 25192891
- TOMM70 (translocase of outer mitochondrial membrane 70): ExTRI2; PMID 23936397
- CYP27B1 (cytochrome P450 family 27 subfamily B member 1): ExTRI2; PMID 35143910
- ENDOG (endonuclease G): ExTRI2; PMID 36315407, 21979051
- CYP4F3 (cytochrome P450 family 4 subfamily F member 3): ExTRI2; PMID 19689247
- CPLX1 (complexin 1): ExTRI2; PMID 34788174, 26683626, 25339750
- SDHB (succinate dehydrogenase complex iron sulfur subunit B): ExTRI2; PMID 29288336, 30473024
- LRRC2 (leucine rich repeat containing 2): ExTRI2; PMID 28158196
- FXYD1 (FXYD domain containing ion transport regulator 1): ExTRI2; PMID 21687978
- LEP (leptin): ExTRI2; PMID 27340502
- USP2 (ubiquitin specific peptidase 2): ExTRI2; PMID 22447855
- TCF4 (transcription factor 4): ExTRI2; PMID 35897813
- HMOX2 (heme oxygenase 2): ExTRI2; PMID 26774474
- COX5A (cytochrome c oxidase subunit 5A): ExTRI2; PMID 18574256
- PPRC1 (PPARG related coactivator 1): ExTRI2; PMID 29662614
- AGRP (agouti related neuropeptide): ExTRI2; PMID 27408781
- KL (klotho): ExTRI2; PMID 36829944
- HK2 (hexokinase 2): ExTRI2; PMID 20628026
- ACSL5 (acyl-CoA synthetase long chain family member 5): ExTRI2; PMID 36932115
- COX7C (cytochrome c oxidase subunit 7C): ExTRI2; PMID 24204994
- CAMK2G (calcium/calmodulin dependent protein kinase II gamma): ExTRI2; PMID 36561214
- PRKAA1 (protein kinase AMP-activated catalytic subunit alpha 1): ExTRI2; PMID 36561214
- GCLM (glutamate-cysteine ligase modifier subunit): ExTRI2; PMID 29438738
- IDH3B (isocitrate dehydrogenase (NAD(+)) 3 non-catalytic subunit beta): ExTRI2; PMID 26774474
- XAF1 (XIAP associated factor 1): ExTRI2; PMID 30216506
- CYP4A11 (cytochrome P450 family 4 subfamily A member 11): ExTRI2; PMID 24818992
- MAOB (monoamine oxidase B): ExTRI2; PMID 15184675
- GAPDH (glyceraldehyde-3-phosphate dehydrogenase): ExTRI2; PMID 32142766
- PTHLH (parathyroid hormone like hormone): ExTRI2; PMID 35897813
- INPP5J (inositol polyphosphate-5-phosphatase J): ExTRI2; PMID 25339750
- FABP3 (fatty acid binding protein 3): ExTRI2; PMID 26118123
- NDUFS1 (NADH:ubiquinone oxidoreductase core subunit S1): ExTRI2; PMID 35146957, 26535995
- CDH2 (cadherin 2): ExTRI2; PMID 35897813
- TRIM67 (tripartite motif containing 67): ExTRI2; PMID 35806477

Regulator: PPARGC1A (PPARG coactivator 1 alpha)
